LRFN4: pathway-derived functional interactions
Reactome functional interaction network. Organism: Homo sapiens.

LRFN4 is functionally linked, without direction, to [same complex, shared input] DLG1, DLG3, DLG4, PTPRD, PTPRF, PTPRS.